Proacacipetalin
KEGG compound C08338
Also called: 3-Butenenitrile, 2-(beta-D-glucopyranosyloxy)-3-methyl-, (S)-

Properties:
Formula: C11H17NO6
Exact mass: 259.1056
Mol weight: 259.26

Classification:
Phytochemical compounds > Amino acid related compounds > Cyanogenic glucosides > Cyanogenic glucosides derived from leucine
Glycosides > O-glycosides > Cyanogenic glycosides

Cross-references:
CAS: 66871-89-4
PubChem: 10536
ChEBI: 8423
KNApSAcK: C00001452
NIKKAJI: J2.582.434B
